Regulon: GltC regulon
Species: Staphylococcus aureus subsp. aureus N315
Database: RegPrecise 3
Biological process: Glutamate metabolism
Effector: 2-oxoglutarate; Glutamate
Regulator family: LysR
Regulator locus tag: SA0429
Regulog: GltC - Staphylococcaceae
Regulator type: Transcription factor
Regulation mode: activator
Size: 3 genes in 2 operons
Method: comparative genomics reconstruction; positions are relative to the first gene's start codon

Regulated operons:
- gltB-gltD. Sites: TTCTATTTTTTAGAT at -116 (score 5.2); TTCTATTTTATATAT at -94 (score 4.9). Genes: gltB (SA0430): glutamate synthase large subunit; gltD (SA0431): glutamate synthase small subunit.
- gltC. Sites: ATATATAAAATAGAA at -101 (score 4.9); ATCTAAAAAATAGAA at -79 (score 5.2). Genes: gltC (SA0429): transcription activator of glutamate synthase operon.
